Fau: innate immunity interactions
Curated in InnateDB. Organism: Mus musculus.

- Fau interacts with Sqstm1 (physical association). coimmunoprecipitation, macrophage, ascites, PMID 20206555; affinity chromatography technology, PMID 20206555; anti bait coimmunoprecipitation, macrophage, ascites, PMID 20206555